MNXR173038: phosphatidylinositol-3-phosphatase

Reaction: 1-Phosphatidyl-D-myo-inositol (MNXM1106973) + 2 H(+) (MNXM1) + phosphate (MNXM9) = 1-Phosphatidyl-1D-myo-inositol 3-phosphate (MNXM726041) + H2O (WATER)
Mass and charge balanced.
Compounds:
- 1-Phosphatidyl-D-myo-inositol (MNXM1106973; sabiorkM:5435), C11H17O13P*2, charge 0, SMILES [*]C(=O)OCC(COP(=O)(O)OC1C(O)C(O)C(O)C(O)C1O)OC([*])=O
- H(+) (MNXM1; mnx:PROTON), H, charge 1, SMILES [H+]
- phosphate (MNXM9; chebi:43474), HO4P, charge -2, SMILES [H]OP(=O)([O-])[O-]
- 1-Phosphatidyl-1D-myo-inositol 3-phosphate (MNXM726041; sabiorkM:7392), C11H18O16P2*2, charge 0, SMILES [*]C(=O)OCC(COP(=O)(O)OC1C(O)C(O)C(O)C(OP(=O)(O)O)C1O)OC([*])=O
- H2O (WATER; mnx:WATER), H2O, charge 0, SMILES [H]O[H]
EC numbers: 3.1.3.64 (phosphatidylinositol-3-phosphatase)

The same reaction in each source database:
- SABIO-RK 3170: H2O + 1-Phosphatidyl-1D-myo-inositol 3-phosphate = Phosphate + 1-Phosphatidyl-D-myo-inositol
